Text mining of the figure suggests these Homo sapiens genes: NRAS, HRAS, KRAS

Caption: Schema outlining the early-life insults that drive the potential mechanisms that may underpin the developmental programming, leading to developmental origins of health and disease (DOHaD)-related non-communicable diseases (NCDs) in adulthood. There is a link between melatonin synthesis and signaling pathway close to oxidative stress, epigenetic regulation, glucocorticoid effect, and renin-angiotensin system (RAS). Early intervention with melatonin could be a reprogramming strategy to prevent the development of DOHaD-related NCDs in later life.
Paper: Developmental Programming of Adult Disease: Reprogramming by Melatonin?. You-Lin Tain, et al. Int J Mol Sci. 2017 Feb;18(2):426. PMC5343960, Figure 1
Pathway figure: Schema outlining the early-life insults that drive the potential mechanisms that may underpin the developmental programming, leading to developmental origins of health and disease (DOHaD)-related non-communicable diseases (NCDs) in adulthood
